RHEA:29079: ubiquinone-8 + (R)-lactate = ubiquinol-8 + pyruvate

Left side:
- ubiquinone-8: CHEBI:61683; formula C49H74O4, charge 0; SMILES COC1=C(OC)C(=O)C(C/C=C(\C)CC/C=C(\C)CC/C=C(\C)CC/C=C(\C)CC/C=C(\C)CC/C=C(\C)CC/C=C(\C)CCC=C(C)C)=C(C)C1=O
- (R)-lactate: CHEBI:16004; formula C3H5O3, charge -1; SMILES C[C@@H](O)C(=O)[O-]
Right side:
- ubiquinol-8: CHEBI:61682; formula C49H76O4, charge 0; SMILES COc1c(O)c(C)c(C/C=C(\C)CC/C=C(\C)CC/C=C(\C)CC/C=C(\C)CC/C=C(\C)CC/C=C(\C)CC/C=C(\C)CCC=C(C)C)c(O)c1OC
- pyruvate: CHEBI:15361; formula C3H3O3, charge -1; SMILES CC(=O)C(=O)[O-]
Reaction SMILES (left to right): COC1=C(OC)C(=O)C(C/C=C(\C)CC/C=C(\C)CC/C=C(\C)CC/C=C(\C)CC/C=C(\C)CC/C=C(\C)CC/C=C(\C)CCC=C(C)C)=C(C)C1=O.C[C@@H](O)C(=O)[O-]>>COC1=C(O)C(C)=C(C/C=C(\C)CC/C=C(\C)CC/C=C(\C)CC/C=C(\C)CC/C=C(\C)CC/C=C(\C)CC/C=C(\C)CCC=C(C)C)C(O)=C1OC.CC(=O)C(=O)[O-]
Status: approved, chemically balanced.
Gene Ontology function: GO:0102029 D-lactate dehydrogenase (quinone) activity
Specific form of: (R)-lactate + a quinone = a quinol + pyruvate (RHEA:51468)
